Ternary complex (TRAF2, FADD, TRADD)

Organism: Homo sapiens

Subunits:
FAS-associated death domain protein (FADD, UniProt Q13158). Apoptotic adaptor molecule that recruits caspase-8 or caspase-10 to the activated Fas (CD95) or TNFR-1 receptors. The resulting aggregate called the death-inducing signaling complex (DISC) performs caspase-8 proteolytic activation. Active caspase-8 initiates the subsequent cascade of caspases mediating apoptosis. Involved in interferon-mediated antiviral immune response, playing a role in the positive regulation of interferon signaling.
Tumor necrosis factor receptor type 1-associated DEATH domain protein (TRADD, UniProt Q15628). The nuclear form acts as a tumor suppressor by preventing ubiquitination and degradation of isoform p19ARF/ARF of CDKN2A by TRIP12: acts by interacting with TRIP12, leading to disrupt interaction between TRIP12 and isoform p19ARF/ARF of CDKN2A (By similarity). Adapter molecule for TNFRSF1A/TNFR1 that specifically associates with the cytoplasmic domain of activated TNFRSF1A/TNFR1 mediating its interaction with FADD. Overexpression of TRADD leads to two major TNF-induced responses, apoptosis and activation of NF-kappa-B.
TNF receptor-associated factor 2 (TRAF2, UniProt Q12933), EC 6.3.2.-. Regulates activation of NF-kappa-B and JNK and plays a central role in the regulation of cell survival and apoptosis. Required for normal antibody isotype switching from IgM to IgG. Has E3 ubiquitin-protein ligase activity and promotes 'Lys-63'-linked ubiquitination of target proteins, such as BIRC3, RIPK1 and TICAM1. Is an essential constituent of several E3 ubiquitin-protein ligase complexes, where it promotes the ubiquitination of target proteins by bringing them into contact with other E3 ubiquitin ligases. Regulates BIRC2 and BIRC3 protein levels by inhibiting their autoubiquitination and subsequent degradation; this does not depend on the TRAF2 RING-type zinc finger domain. Plays a role in mediating activation of NF-kappa-B by EIF2AK2/PKR. In complex with BIRC2 or BIRC3, promotes ubiquitination of IKBKE.